CELE_C29E4.10, Protein C29E4.10 (Caenorhabditis elegans)
========================================================

Lipid-related gene in the LIPID MAPS Proteome Database (LMP007838). Gene ID 183002. UniProt Q95QT2.

Synonyms: CELE_C29E4.10
EC Number: 3.2.1.46
Catalytic Activity: D-galactosyl-N-acylsphingosine + H(2)O = D- galactose + N-acylsphingosine
Catalytic Activity: D-galactosyl-N-acylsphingosine + H(2)O = D- galactose + N-acylsphingosine. {ECO:0000250 UniProtKB:P54803}.
Function: Hydrolyzes the galactose ester bonds of galactosylceramide, galactosylsphingosine, lactosylceramide, and monogalactosyldiglyceride
Function: Hydrolyzes the galactose ester bonds of galactosylceramide, galactosylsphingosine, lactosylceramide, and monogalactosyldiglyceride. {ECO:0000250 UniProtKB:P54803}.
Similarity: Belongs to the glycosyl hydrolase 59 family
Similarity: Belongs to the glycosyl hydrolase 59 family. {ECO:0000305}.
Reactome pathways: Glycosphingolipid metabolism; Metabolism; Metabolism of lipids and lipoproteins; Sphingolipid metabolism
GO function: galactosylceramidase activity (IEA)
GO process: carbohydrate metabolic process (IEA); galactosylceramide catabolic process (IEA)
Domains: Glycoside hydrolase superfamily; Glycoside hydrolase, catalytic domain; Glycoside hydrolase, family 59